Pathway: lipid IV(A) biosynthesis
Organism: Vibrio vulnificus (strain CMCP6)

Class: Glycolipid biosynthesis

Sub-pathway: lipid IV(A) from (3R)-3-hydroxytetradecanoyl-[acyl-carrier-protein] and UDP-N-acetyl-alpha-D-glucosamine
Step 1 of 6: Acyl-[acyl-carrier-protein]--UDP-N-acetylglucosamine O-acyltransferase, gene lpxA (VV1_1872), UniProt Q8DBE9, EC 2.3.1.129
  a (3R)-hydroxyacyl-[ACP] + UDP-N-acetyl-alpha-D-glucosamine = a UDP-3-O-[(3R)-3-hydroxyacyl]-N-acetyl-alpha-D-glucosamine + holo-[ACP] [RHEA:67812]
  Location: Cytoplasm
  Evidence for the pathway: by sequence model
Step 2 of 6: UDP-3-O-acyl-N-acetylglucosamine deacetylase, gene lpxC (VV1_0571), UniProt Q8DEL6, EC 3.5.1.108
  a UDP-3-O-[(3R)-3-hydroxyacyl]-N-acetyl-alpha-D-glucosamine + H2O = a UDP-3-O-[(3R)-3-hydroxyacyl]-alpha-D-glucosamine + acetate [RHEA:67816]
  Cofactors: Zn(2+)
  Evidence for the pathway: by sequence model
Step 4 of 6: UDP-2,3-diacylglucosamine hydrolase, gene lpxH (VV1_2910), UniProt Q8D8Q9, EC 3.6.1.54
  UDP-2-N,3-O-bis[(3R)-3-hydroxytetradecanoyl]-alpha-D-glucosamine + H2O = 2-N,3-O-bis[(3R)-3-hydroxytetradecanoyl]-alpha-D-glucosaminyl 1-phosphate + UMP + 2 H(+) [RHEA:25213]
  Cofactors: Mn(2+)
  Location: Cell inner membrane; Peripheral membrane protein; Cytoplasmic side
  Function: Hydrolyzes the pyrophosphate bond of UDP-2,3-diacylglucosamine to yield 2,3-diacylglucosamine 1-phosphate (lipid X) and UMP by catalyzing the attack of water at the alpha-P atom. Involved in the biosynthesis of lipid A, a phosphorylated glycolipid that anchors the lipopolysaccharide to the outer membrane of the cell.
  Evidence for the pathway: by sequence model
Step 6 of 6: Tetraacyldisaccharide 4'-kinase, gene lpxK (VV1_2086), UniProt Q8DAV1, EC 2.7.1.130
  a lipid A disaccharide + ATP = a lipid IVA + ADP + H(+) [RHEA:67840]
  Evidence for the pathway: by sequence model
